TMEM255A
Organism: Homo sapiens
Identifier: Q5JRV8
Protein name: Transmembrane protein 255A

Regulation collected from pathway and interaction resources:
1. AR (Androgen receptor) regulates transcription of TMEM255A [HTRIdb; PMID 20610535]
2. FOXP3 (Forkhead box protein P3) regulates transcription of TMEM255A [HTRIdb; PMID 20554955]

Intercellular roles and location: cell surface, transmembrane